Tbx21 (MGI:MGI:1888984)
GO-CAM causal activity model. Organism: Mus musculus.

Annotated activities:
- Tbx21 acts causally upstream of or within positive regulation of gene expression [genetic interaction: PMID 22851706]
- Tbx21 acts causally upstream of or within positive regulation of isotype switching to IgG isotypes [mutant phenotype: PMID 12882831]
- Tbx21 acts causally upstream of or within regulation of immune response [mutant phenotype: PMID 12882831]
- Tbx21 acts causally upstream of or within T cell differentiation [mutant phenotype: PMID 20399120]
- Tbx21 acts causally upstream of or within obsolete cellular response to organic substance [direct assay: PMID 21737317]
Other statements:
- Tbx21 (located in neuronal cell body) [direct assay: PMID 15677725]
- Tbx21 (located in nucleus) [direct assay: PMID 21752992]